Ligand: Orita-13
Type: synthetic organic

Targets:
- macrophage migration inhibitory factor (inhibitor, inhibition; pKi 4.8; human; PMID 27156768)
- macrophage migration inhibitory factor (inhibitor, inhibition; pKi 7.4; human)